# TXN (thioredoxin)

Organism: Homo sapiens
Source: OmniPath curated transcription factor targets

Targets, with the resources that list them (2):
- HEBP1 (heme binding protein 1): KEGG
- KLF2 (KLF transcription factor 2): KEGG
